PGRMC1 (progesterone receptor membrane component 1)
Homo sapiens, PhosphoSitePlus regulatory sites

Protein type: Membrane protein, integral; Receptor, misc.
UniProt: O00264

Modified sites with a known effect (2):
- S57 phosphorylation: QPAASGDsDDDEPPP | process: apoptosis, altered; cell growth, induced | PMID 18922159; 29069804
- S181 phosphorylation: GEEPTVYsDEEEPKD | function: molecular association, regulation; phosphorylation | process: cell cycle regulation; carcinogenesis, induced; apoptosis, altered; cell growth, induced; apoptosis, induced; apoptosis, inhibited; transcription, induced | protein binding: PHB (induced) | note: induces AKT/ERK phosphorylation; binding to PHB inhibits PHB binding to ER-alpha | PMID 18922159; 19340614; 29069804; 34830790; 35137666
